BOS1 (SGD:S000004068)
GO-CAM causal activity model. Organism: Saccharomyces cerevisiae S288C.

Annotated activities:
- BOS1 has SNAP receptor activity [direct assay: PMID 11001058]
- BOS1 acts in vesicle fusion [direct assay: PMID 11001046]
- BOS1 acts in endoplasmic reticulum to Golgi vesicle-mediated transport [mutant phenotype: PMID 8500167]
- BOS1 acts in vesicle fusion with Golgi apparatus [mutant phenotype: PMID 8500167]
Other statements:
- BOS1 (located in ER to Golgi transport vesicle membrane) [direct assay: PMID 8500167]
- BOS1 (located in endoplasmic reticulum membrane) [direct assay: PMID 1396561]
- BOS1 (located in membrane) [direct assay: PMID 1396561]
- BOS1 (part of SNARE complex) [direct assay: PMID 11001058]